Gdap6 (MGI:MGI:1337997)
GO-CAM causal activity model. Organism: Mus musculus.

Annotated activities:
- Gdap6 acts causally upstream of or within response to retinoic acid [direct assay: PMID 10217254]